Disease: Catecholaminergic polymorphic ventricular tachycardia
KEGG disease H01019
Category: Cardiovascular disease

Catecholaminergic polymorphic ventricular tachycardia (CPVT) is a highly lethal form of inherited primary electrical myocardial disease characterized by exercise- and stress-related adrenergic ventricular tachycardia without structural cardiac abnormalities. It manifests as syncope and sudden death and can be caused by mutations in the cardiac ryanodine receptor gene (RYR2) accounting for an autosomal dominant form (CPVT1) or mutations in the cardiac calsequestrin gene CASQ2 accounting for an autosomal recessive form (CPVT2).

Genes:
* (CPVT1) RYR2 (ryanodine receptor 2)
* (CPVT2) CASQ2 (calsequestrin 2)
* (CPVT3) TECRL (trans-2,3-enoyl-CoA reductase like)
* (CPVT4) CALM1 (calmodulin 1)
* (CPVT5) TRDN (triadin)
* (CPVT6) CALM3 (calmodulin 3)

Pathways:
* Calcium signaling pathway (hsa04020)

Networks:
* Calcium signaling (nt06528)

Classification:
* Human diseases in ICD-11 classification > 11 Diseases of the circulatory system > Cardiac arrhythmia > BC65  Cardiac arrhythmia associated with genetic disorder
* Pathway-based classification of diseases > Signal transduction > nt06528  Calcium signaling

Cross-references:
* ICD-11: BC65.5
* MeSH: D000098850
* OMIM: 604772 611938 614021 614916 615441 618782

References:
* Pflaumer A and Davis AM. Guidelines for the diagnosis and management of Catecholaminergic Polymorphic Ventricular Tachycardia. Heart Lung Circ 21:96-100 (2012) PMID:22119737 [description, gene]
* Liu N et al. Catecholaminergic polymorphic ventricular tachycardia. Herz 32:212-7 (2007) PMID:17497254 [description, gene]
* Katz G et al. Catecholaminergic polymorphic ventricular tachycardia from bedside to bench and beyond. Curr Probl Cardiol 34:9-43 (2009) PMID:19068246 [description, gene]
* Priori SG et al. Mutations in the cardiac ryanodine receptor gene (hRyR2) underlie catecholaminergic polymorphic ventricular tachycardia. Circulation 103:196-200 (2001) PMID:11208676 [RYR2]
* Lahat H et al. A missense mutation in a highly conserved region of CASQ2 is associated with autosomal recessive catecholamine-induced polymorphic ventricular tachycardia in  Bedouin families from Israel. Am J Hum Genet 69:1378-84 (2001) PMID:11704930 [CASQ2]
* Devalla HD et al. TECRL, a new life-threatening inherited arrhythmia gene associated with overlapping clinical features of both LQTS and CPVT. EMBO Mol Med 8:1390-1408 (2016) PMID:27861123 [TECRL]
* Nyegaard M et al. Mutations in calmodulin cause ventricular tachycardia and sudden cardiac death. Am J Hum Genet 91:703-12 (2012) PMID:23040497 [CALM1]
* Roux-Buisson N et al. Absence of triadin, a protein of the calcium release complex, is responsible for cardiac arrhythmia with sudden death in human. Hum Mol Genet 21:2759-67 (2012) PMID:22422768 [TRDN]
* Gomez-Hurtado N et al. Novel CPVT-Associated Calmodulin Mutation in CALM3 (CALM3-A103V) Activates Arrhythmogenic Ca Waves and Sparks. Circ Arrhythm Electrophysiol 9:e004161 (2016) PMID:27516456 [CALM3]
